EC 2.3.1.51: 1-acylglycerol-3-phosphate O-acyltransferase (BRENDA) (part 2 of 6)

Marshall, M.O.; Knudsen, J. The specificity of 1-acyl-sn-glycerol 3-phosphate acyltransferase in microsomal fractions from lactating cow mammary gland towards short, medium and long chain acyl-CoA esters (1977), Biochim. Biophys. Acta, 489, 236-241.
Organisms: Bos taurus
Protein: Jersey cow
Natural substrates and products: 1-palmitoyl- and 1-oleoyl-sn-glycerol 3-phosphate are probably the substrates for the enzyme in vivo, since palmitic and oleic acids are the major fatty acid components at the sn-1 position of cow milk triacylglycerols. The specificity of the enzyme plays a major role in determining the fatty acid composition at the sn-2 position of cow milk triacylglycerols, though the influence of other factors such as the in vivo concentration of the acyl-CoAs and the specificities of the monoacylglycerol acyltransferases cannot be ruled out
Substrates and products: acyl-CoA + 1-acyl-sn-glycerol 3-phosphate -> CoA + 1,2-diacyl-sn-glycerol 3-phosphate (the enzyme is active towards acyl-CoAs of chain length C-8 to C-18); acyl-CoA + 1-oleoyl-sn-glycerol 3-phosphate -> CoA + 2-acyl-1-oleoyl-sn-glycerol 3-phosphate; acyl-CoA + 1-palmitoyl-sn-glycerol 3-phosphate -> CoA + 1-palmitoyl-2-acyl-sn-glycerol 3-phosphate; no acyl-donors are butyryl-CoA and hexanoyl-CoA; the chain length specificity of the enzyme in decreasing order is as follows: C16, C14, C12, C10, C8; palmitoyl-CoA + 1-acyl-sn-glycerol 3-phosphate -> CoA + 1-acyl-2-palmitoyl-sn-glycerol 3-phosphate (maximum activity is obtained with palmitoyl-CoA at a concentration of 0.002-0.003 mM)
Inhibitors (-): the enzyme can utilize the monomer form of long-chain acyl-CoA but it is inhibited by the micellar form of these substrates; stearoyl-CoA (strongly inhibitory at 0.002 mM)
Localisation: microsome
Source tissue: mammary gland (lactating)
pH optimum: 7.4 (assay at)
Temperature optimum: 30 °C (assay at)

Inoue, M.; Murase, S.; Okuyama, H. Acyl coenzyme A:phospholipid acyltransferases in porcine platelets discriminate between omega-3 and omega-6 unsaturated fatty acids (1984), Arch. Biochem. Biophys., 231, 29-37.
Organisms: Rattus norvegicus, Sus scrofa
Substrates and products: acyl-CoA + 1-acyl-sn-glycerol 3-phosphate -> CoA + 1,2-diacyl-sn-glycerol 3-phosphate (C-14 to C-22) [Rattus norvegicus, Sus scrofa]; acyl-CoA + 1-acyl-sn-glycerol 3-phosphate -> CoA + 1,2-diacyl-sn-glycerol 3-phosphate (acyl-donors are saturated and unsaturated fatty acyl-CoAs) [Rattus norvegicus, Sus scrofa]; acyl-CoA + 1-acyl-sn-glycerol 3-phosphate -> CoA + 1,2-diacyl-sn-glycerol 3-phosphate (omega-3 and omega-6 polyunsaturated fatty acyl-CoAs) [Rattus norvegicus, Sus scrofa]; arachidonoyl-CoA + 1-acyl-sn-glycerol 3-phosphate -> CoA + 1-acyl-2-arachidonoyl-sn-glycerol 3-phosphate [Rattus norvegicus, Sus scrofa]; the enzyme system shows relatively broad specificity for saturated and unsaturated fatty acids, with 14- to 20-carbon chains. Time courses fo the acylations of 1-acyl-glycerophosphate in the presence of equimolar mixtures of oleoyl-CoA and arachidonoyl-CoA [Rattus norvegicus, Sus scrofa]; oleoyl-CoA + 1-acyl-sn-glycerol 3-phosphate -> CoA + 1-acyl-2-oleoyl-sn-glycerol 3-phosphate [Rattus norvegicus, Sus scrofa]
Localisation: microsome [Rattus norvegicus, Sus scrofa]
Source tissue: blood platelet [Sus scrofa]; liver [Rattus norvegicus, Sus scrofa]
pH optimum: pH profiles of the platelet and liver enzyme systems [Rattus norvegicus, Sus scrofa]; 8-9.5 (broad) [Sus scrofa]; 8.5 (assay at) [Rattus norvegicus, Sus scrofa]
Temperature optimum: 25 °C (assay at) [Rattus norvegicus, Sus scrofa]

Davies, H.M.; Hawkins, D.J.; Nelsen, J.S. Lysophosphatidic acid acyltransferase from immature coconut endosperm having medium chain length substrate specificity (1995), Phytochemistry, 39, 989-996.
Organisms: Cocos nucifera
Protein: coconut
Natural substrates and products: acyl-CoA + 1-acyl-sn-glycerol 3-phosphate -> CoA + 1,2-diacyl-sn-glycerol 3-phosphate; the enzyme has medium chain length substrate specificity appropriate to the biosynthesis of coconut oil
Substrates and products: acyl-CoAs containing 10:0, 12:0 and 14:0 acyl groups are the preferred acyl-donor substrates, acyl-ACPs are not utilized. There is a slight preference for 12:0-lysophosphatidic acid over 18:1-lysophosphatidic acid as acceptor substrate
Activators (+): stimulation of the enzyme by incorporation of the enzyme into the artificial membrane vesicles or by stripping of CHAPS from the enzyme into mixed detergent-phospholipid micelles. There is a critical order in which assay components had to be combined to obtain maximum stimulation
Inhibitors (-): 2-mercaptoethanol (above 5 mM); Ca2+ (50% inhibition above 10 mM); CHAPS (above 0.1%); MgCl2 (50% inhibition above 10 mM); Mn2+ (50% inhibition above 10 mM); NaCl (above 200 mM)
Localisation: membrane
Source tissue: endosperm (immature); seed
Molecular weight: 44000 Da (estimated, high-speed supernatant, gel filtration)
pH optimum: 7.5 (assay at)
Temperature optimum: 30 °C (assay at)
pH stability: 6.5-7.5 (lowering the assay pH from 7.5 to 6.5 results in a loss of approximately 20% of the enzyme activity)
Storage: 4°C, high-speed supernatant preparation, 50% loss of activity, overnight; 4°C, high-speed supernatant, reactivated with phospholipids, no loss of activity
Renaturation: reassociation of the solubilized enzyme with soybean phospholipids

Brown, A.P.; Brough, C.L.; Kroon, J.T.M.; Slabas, A.R. Identification of a cDNA that encodes a 1-acyl-sn-glycerol-3-phosphate acyltransferase from Limnanthes douglasii (1995), Plant Mol. Biol., 29, 267-278.
Organisms: Limnanthes douglasii
Protein: Q40119, PLSC (Q42870) (Q40119: clone pLAT1; PLSC (Q42870): clone pLAT2)
Natural substrates and products: pLAT2 may be necessary only for specific storage triacylglycerol biosynthesis in developing seed; LPAT1 may be an enzyme required for membrane phospholipid biosynthesis in all tissues
Substrates and products: erucoyl-CoA + 1-erucoyl-sn-glycerol-3-phosphate -> CoA + 1,2-dierucoyl-sn-glycerol 3-phosphate; oleoyl-CoA + 1-acyl-sn-glycerol 3-phosphate -> CoA + 1-acyl-2-oleoyl-sn-glycerol 3-phosphate
Localisation: membrane
Source tissue: leaf; seed; stem
Cloning: isolation of a potential cDNA for the enzyme by heterologous screening with the maize pMAT1 clone, clone pLAT1; isolation of a potential cDNA for the enzyme by in vivo complementation of the Escherichia coli mutant JC201, clone pLAT2 is an enzyme clone

Swartley, J.S.; Balthazar, J.T.; Coleman, J.; Shafer, W.M.; Stephens, D.S. Membrane glycerophospholipid biosynthesis in Neisseria meningitidis and Neisseria gonorrhoeae: identification, characterization, and mutagenesis of a lysophosphatidic acid acyltransferase (1995), Mol. Microbiol., 18, 401-412.
Organisms: Neisseria gonorrhoeae, Neisseria meningitidis
Protein: plsC (Q59601) [Neisseria gonorrhoeae]; plsC (Q59618) [Neisseria meningitidis]
Substrates and products: acyl-CoA + 1-oleoyl-sn-glycerol 3-phosphate -> CoA + 2-acyl-1-oleoyl-sn-glycerol 3-phosphate [Neisseria meningitidis, Neisseria gonorrhoeae]; palmitoleoyl-CoA + 1-acyl-sn-glycerol 3-phosphate -> CoA + 1-acyl-2-palmitoleoyl-sn-glycerol 3-phosphate [Neisseria meningitidis, Neisseria gonorrhoeae]
pH optimum: 9 (assay at) [Neisseria meningitidis, Neisseria gonorrhoeae]
Temperature optimum: 30 °C (assay at) [Neisseria meningitidis, Neisseria gonorrhoeae]
Cloning: isolation and characterization of a gonococcal mutant [Neisseria gonorrhoeae]; isolation and characterization of a meningococcal mutant, cloning of the meningococcal mutant gene [Neisseria meningitidis]

Knutzon, D.S.; Lardizabal, K.D.; Nelsen, J.S.; Bleibaum, J.L.; Davies, H.M.; Metz, J.G. Cloning of a coconut endosperm cDNA encoding a 1-acyl-sn-glycerol-3-phosphate acyltransferase that accepts medium-chain-length substrates (1995), Plant Physiol., 109, 999-1006.
Organisms: Cocos nucifera
Protein: coconut
Source tissue: endosperm (immature); seed
Molecular weight: 29000 Da (apparent, gel filtration); 34800 Da (calculated from amino acid sequence)
Cloning: amino acid sequence data used to isolate a full-length clone from a coconut endosperm cDNA library, expression of the cDNA in Escherichia coli
Purification: identification of enzyme using solubilization with CHAPS and column chromatography on Red 120 agarose, Bio-Rad HA HT, 12:0-CoA Sepharose 4B, and Superose 12

Kume, K.; Shimizu, T. cDNA cloning and expression of murine 1-acyl-sn-glycerol-3-phosphate acyltransferase (1997), Biochem. Biophys. Res. Commun., 237, 663-666.
Organisms: Mus musculus
Substrates and products: arachidonoyl-CoA + 1-acyl-sn-glycerol 3-phosphate -> CoA + 1-acyl-2-arachidonoyl-sn-glycerol 3-phosphate; the enzyme utilizes both saturated and unsaturated acyl-CoA as an acyl-donor but does not catalyse the transfer of acyl moiety to lysophosphatidylcholine or lyso-platelet-activating factor; oleoyl-CoA + 1-acyl-sn-glycerol 3-phosphate -> CoA + 1-acyl-2-oleoyl-sn-glycerol 3-phosphate; palmitoyl-CoA + 1-acyl-sn-glycerol 3-phosphate -> CoA + 1-acyl-2-palmitoyl-sn-glycerol 3-phosphate
Source tissue: brain (analysis of enzyme mRNA expression, transcript of approximately 2 kb length dominant); embryo (whole, analysis of enzyme mRNA expression, only the transcript of approximately 2 kb length is present. In 7-day embryos both bands of 1.3 and 2 kb are present); heart (analysis of enzyme mRNA expression, transcript of approximately 2 kb length dominant); kidney (analysis of enzyme mRNA expression, transcript of approximately 2 kb length dominant); liver (analysis of enzyme mRNA expression); lung (analysis of enzyme mRNA expression, transcript of approximately 2 kb length dominant); skeletal muscle (analysis of enzyme mRNA expression, transcript of approximately 2 kb length dominant); spleen (analysis of enzyme mRNA expression, transcript of approximately 1.3 kb length dominant); testis (analysis of enzyme mRNA expression, transcript of approximately 2 kb length dominant)
Cloning: expression in Escherichia coli JC201, a mutant strain deficient in the enzyme activity

Weier, D.; Luhs, W.; Dettendorfer, J.; Frentzen, M. sn-1-Acylglycerol-3-phosphate acyltransferase of Escherichia coli causes insertion of cis-11 eicosenoic acid into the sn-2 position of transgenic rapeseed oil (1998), Mol. Breed., 4, 39-46.
Organisms: Brassica napus, Escherichia coli
Substrates and products: capryl-CoA + 1-acyl-sn-glycerol 3-phosphate -> CoA + 1-acyl-2-capryl-sn-glycerol 3-phosphate [Escherichia coli, Brassica napus]; cis-11-eicosenoyl-CoA + 1-acyl-sn-glycerol 3-phosphate -> CoA + 1-acyl-2-cis-11 eicosenoyl-sn-glycerol 3-phosphate [Escherichia coli, Brassica napus]; erucoyl-CoA + 1-acyl-sn-glycerol 3-phosphate -> CoA + 1-acyl-2-erucoyl-sn-glycerol 3-phosphate [Escherichia coli, Brassica napus]; lauroyl-CoA + 1-acyl-sn-glycerol 3-phosphate -> CoA + 1-acyl-2-lauroyl-sn-glycerol 3-phosphate [Escherichia coli, Brassica napus]; an introduced chimeric enzyme gene of E. coli alters the stereochemical composition of transgenic HEAR oil by preferentially directing cis-11 eicosenoic acid to its sn-2 position [Escherichia coli]; oleoyl-ACP + sn-1-oleoylglycerol 3-phosphate -> ACP + sn-1,2-dioleoylglycerol 3-phosphate (microsomal fractions from developing, transgenic seeds but not of untransformed plants) [Escherichia coli]; oleoyl-CoA + 1-acyl-sn-glycerol 3-phosphate -> CoA + 1-acyl-2-oleoyl-sn-glycerol 3-phosphate [Escherichia coli, Brassica napus]; palmitoyl-CoA + 1-acyl-sn-glycerol 3-phosphate -> CoA + 1-acyl-2-palmitoyl-sn-glycerol 3-phosphate [Escherichia coli, Brassica napus]
pH optimum: 9 (assay at) [Escherichia coli, Brassica napus]
Temperature optimum: 30 °C (assay at) [Escherichia coli, Brassica napus]
Cloning: modification of the gene of Escherichia coli which encodes the enzyme by inserting an endoplasmic reticulum retrieval signal to its 3'end and introduccion into rapeseed plants under the control of a napin promotor [Escherichia coli]

Aguado, B.; Campbell, R.D. Characterization of a human lysophosphatidic acid acyltransferase that is encoded by a gene located in the class III region of the human major histocompatibility complex (1998), J. Biol. Chem., 273, 4096-4105.
Organisms: Homo sapiens
Protein: AGPAT1 (Q99943)
Substrates and products: acyl-CoA + 1-acyl-sn-glycerol 3-phosphate -> CoA + 1,2-diacyl-sn-glycerol 3-phosphate; acyl-CoA + 1-oleoyl-sn-glycerol 3-phosphate -> CoA + 2-acyl-1-oleoyl-sn-glycerol 3-phosphate; arachidonoyl-CoA + 1-acyl-sn-glycerol 3-phosphate -> CoA + 1-acyl-2-arachidonoyl-sn-glycerol 3-phosphate; arachidoyl-CoA + 1-acyl-sn-glycerol 3-phosphate -> CoA + 1-acyl-2-arachidoyl-sn-glycerol 3-phosphate; lauroyl-CoA + 1-acyl-sn-glycerol 3-phosphate -> CoA + 1-acyl-2-lauroyl-sn-glycerol 3-phosphate; lignoceroyl-CoA + 1-acyl-sn-glycerol 3-phosphate -> CoA + 1-acyl-2-lignoceroyl-sn-glycerol 3-phosphate; linolenoyl-CoA + 1-acyl-sn-glycerol 3-phosphate -> CoA + 1-acyl-2-linolenoyl-sn-glycerol 3-phosphate; linoleoyl-CoA + 1-acyl-sn-glycerol 3-phosphate -> CoA + 1-acyl-2-linoleoyl-sn-glycerol 3-phosphate; the enzyme has affinity for fatty acids of acyl chain lengths from 12 to 18 carbons with a slight dependence on the degree of saturation of the fatty acid. However the enzyme does not incorporate long chain fatty acids like C20:0 and C24:0 unless they are saturated; myristoyl-CoA + 1-acyl-sn-glycerol 3-phosphate -> CoA + 1-acyl-2-myristoyl-sn-glycerol 3-phosphate; oleoyl-CoA + 1-acyl-sn-glycerol 3-phosphate -> CoA + 1-acyl-2-oleoyl-sn-glycerol 3-phosphate; palmitoleoyl-CoA + 1-acyl-sn-glycerol 3-phosphate -> CoA + 1-acyl-2-palmitoleoyl-sn-glycerol 3-phosphate (palmitoleoyl-CoA is a good substrate); palmitoyl-CoA + 1-acyl-sn-glycerol 3-phosphate -> CoA + 1-acyl-2-palmitoyl-sn-glycerol 3-phosphate; stearoyl-CoA + 1-acyl-sn-glycerol 3-phosphate -> CoA + 1-acyl-2-stearoyl-sn-glycerol 3-phosphate
Localisation: endoplasmic reticulum
pH optimum: 7.4 (assay at)
Cloning: expression in insect and mammalian cell lines. The enzyme gene is located in the MHC class III region

Morand, L.Z.; Patil, S.; Quasney, M.; German, J.B. Alteration of the fatty acid substrate specificity of lysophosphatidate acyltransferase by site-directed mutagenesis (1998), Biochem. Biophys. Res. Commun., 244, 79-84.
Organisms: Escherichia coli
Protein: XL1-Blue cells
Substrates and products: acyl-CoA + 1-oleoyl-sn-glycerol 3-phosphate -> CoA + 2-acyl-1-oleoyl-sn-glycerol 3-phosphate; behenoyl-CoA + 1-acyl-sn-glycerol 3-phosphate -> CoA + 1-acyl-2-behenoyl-sn-glycerol 3-phosphate; lignoceroyl-CoA + 1-acyl-sn-glycerol 3-phosphate -> CoA + 1-acyl-2-lignoceroyl-sn-glycerol 3-phosphate; linolenoyl-CoA + 1-acyl-sn-glycerol 3-phosphate -> CoA + 1-acyl-2-linolenoyl-sn-glycerol 3-phosphate; linoleoyl-CoA + 1-acyl-sn-glycerol 3-phosphate -> CoA + 1-acyl-2-linoleoyl-sn-glycerol 3-phosphate; oleoyl-CoA + 1-acyl-sn-glycerol 3-phosphate -> CoA + 1-acyl-2-oleoyl-sn-glycerol 3-phosphate; palmitoyl-CoA + 1-acyl-sn-glycerol 3-phosphate -> CoA + 1-acyl-2-palmitoyl-sn-glycerol 3-phosphate; stearoyl-CoA + 1-acyl-sn-glycerol 3-phosphate -> CoA + 1-acyl-2-stearoyl-sn-glycerol 3-phosphate
Variants: adenine-440 is responsible for the temperature sensitive lesion in the enzyme activity of JC201. Conversion of the mutant adenine-440 back to the native guanine-440 nucleotide restores the enzyme activity at the non-permissive temperature of 42°C; T122A (the change increases the substrate specificity in vitro for oleoyl-CoA and linoleoyl-CoA); T122L (the change increases the substrate specificity in vitro for lignoceroyl-CoA)
pH optimum: 9 (assay at)
Temperature optimum: 35 °C (assay at)
Cloning: isolation of the JC201-plsC gene fragment containing the entire sequence of the enzyme. Complementation of the JC201 phenotype: transformation of JC201 cells with pplSC6 or pplsC6.3. Transformation of XL1-Blue cells with the control plasmid pplsC6.3, and the experimental plasmids pplsC6.3A or pplsC6.3L

Knutzon, D.S.; Hayes, T.R.; Wyrick, A.; Xiong, H.; Maelor Davies, H.; Voelker, T.A. Lysophosphatidic acid acyltransferase from coconut endosperm mediates the insertion of laurate at the sn-2 position of triacylglycerols in lauric rapeseed oil and can increase total laurate levels (1999), Plant Physiol., 120, 739-746.
Organisms: Cocos nucifera
Protein: coconut
Substrates and products: acyl-CoA + 1-lauroyl-sn-glycerol 3-phosphate -> CoA + 1-lauroyl-2-acyl-sn-glycerol 3-phosphate (assayed using coconut cDNA encoding a 299-amino acid protein with enzyme activity expressed in canola seeds); lauroyl-CoA + 1-acyl-sn-glycerol 3-phosphate -> CoA + 1-acyl-2-lauroyl-sn-glycerol 3-phosphate (transgenic seeds: preferred substrate); expression of a 299-amino acid protein with enzyme activity alters the enzyme substrate specificity profile of transgenic canola seeds
Source tissue: endosperm
Cloning: expression of a cDNA encoding protein with enzyme activity in transgenic plants. Expression in canola results in incorporation of laurate into the sn-2 position of triacylglycerol

Bourgis, F.; Kader, J.C.; Barret, P.; Renard, M.; Robinson, D.; Robinson, C.; Delseny, M.; Roscoe, T.J. A plastidial lysophosphatidic acid acyltransferase from oilseed rape (1999), Plant Physiol., 120, 913-922.
Organisms: Brassica napus
Natural substrates and products: the enzyme controls phosphatidic acid biosynthesis in the plastid
Substrates and products: acyl-CoA + 1-oleoyl-sn-glycerol 3-phosphate -> CoA + 2-acyl-1-oleoyl-sn-glycerol 3-phosphate; oleoyl-CoA + 1-oleoyl-sn-glycerol 3-phosphate -> CoA + 1,2-dioleoyl-sn-glycerol 3-phosphate (assayed with BAT2 protein); palmitoyl-ACP + 1-acyl-sn-glycerol 3-phosphate -> ACP + 1-acyl-2-palmitoyl-sn-glycerol 3-phosphate; palmitoyl-CoA + 1-oleoyl-sn-glycerol 3-phosphate -> CoA + 1-oleoyl-2-palmitoyl-sn-glycerol 3-phosphate (assayed with BAT2 protein, palmitoyl-CoA is the preferred substrate)
Localisation: chloroplast (mature protein of 32000 Da processed from the precursor protein of 38000 Da); membrane; plastid
Source tissue: the BAT2 gene is expressed in a ubiquitous manner in all tissues, including nonphotosynthetic tissues where plastids are present
Molecular weight: 32000 Da (mature protein, processing of a BAT2 precursor protein, chloroplast-import experiments); 38000 Da (predicted, protein encoded by the BAT2 cDNA)
pH optimum: 8 (assay at)
Temperature optimum: 30 °C (assay at)
Cloning: isolation of a cDNA encoding an enzyme by functional complementation of the Escherichia coli mutant plsC with an immature embryo cDNA library of oilseed rape. Transformation of the acyltransferase-deficient Escherichia coli strain JC201 with the cDNA sequence BAT2 alleviates the temperature-sensitive phenotype of the plsC mutant and confers a palmitoyl-CoA-preferring enzyme activity to membrane fractions. Mapping of the BAT2 genes and sequence analysis of the BAT2 cDNA clone

Wilmer, J.A.; Brown, A.P.; Forsyth, K.; Carnaby, S.; Barsby, T.; Slabas, A.R. Limnanthes douglasii erucic acid-specific lysophospatidic acid acyltransferase activity in oilseed rape: an analysis of biochemical effects (2000), Biochem. Soc. Trans., 28, 964-966.
Organisms: Limnanthes douglasii
Cloning: transformation of plants of spring high-erocic acid rape, Hero, with a construct carrying the Limnanthes douglasii enzyme, LAT2, under control of the napin promoter. Study of the correlation between 22:1 accumulation at sn-2, production of trierucin and the expression of the transgene as detected by Western blot

Maisonneuve, S.; Bessoule, J.J.; Lessire, R.; Delseny, M.; Roscoe, T.J. Mutagenesis of a plastidial lysophosphatidic acid acyltransferase (2000), Biochem. Soc. Trans., 28, 961-964.
Organisms: Brassica napus
Protein: LPAT2 (Q9XFW4)
Localisation: plastid
Variants: C247Y (loss of the ability of the plastidial enzyme to restore growth to JC201, suggests that C247 is essential for activity); D199A (the mutant fails to grow beyond 0.04 D600 after transfer to the non-permissive temperature. D199 is essential for the ability of the plastidial enzyme to complement the defective acyltransferase activity of JC201); E266A (the plastidial enzyme containing this mutation is unable to complement the temperature-sensitive phenotype of JC201, indicating an essential role for this acidic residue); G140S (loss of the ability of the plastidial enzyme to restore growth to JC201, suggests that G140 is essential for activity); H194A (the mutant fails to grow beyond 0.04 D600 after transfer to the non-permissive temperature. H194 is essential for the ability of the plastidial enzyme to complement the defective acyltransferase activity of JC201); K84Q (greatly impaired growth rate, possibly indicating an importance of the N-terminus of the mature protein in determining enzyme activity); L203P (loss of the ability of the plastidial enzyme to restore growth to JC201, suggests that L203 is essential for activity); P187L (loss of the ability of the plastidial enzyme to restore growth to JC201, suggests that P187 is essential for activity); R92G (greatly impaired growth rate, possibly indicating an importance of the N-terminus of the mature protein in determining enzyme activity)
Cloning: transformation of a modified plasmid into Escherichia coli JC201 enzyme-deficient strain and transformation of the plasmid DNA containing the cDNA BAT2 encoding the plastidial enzyme into the Escherichia coli XL-1 red mutator strain

Yamashita, A.; Kawagishi, N.; Miyashita, T.; Nagatsuka, T.; Sugiura, T.; Kume, K.; Shimizu, T.; Waku, K. ATP-independent fatty acyl-coenzyme A synthesis from phospholipid: coenzyme A-dependent transacylation activity toward lysophosphatidic acid catalyzed by acyl-coenzyme A:lysophosphatidic acid acyltransferase (2001), J. Biol. Chem., 276, 26745-26752.
Organisms: Mus musculus
Substrates and products: acyl-CoA + 1-acyl-sn-glycerol 3-phosphate <=> CoA + 1,2-diacyl-sn-glycerol 3-phosphate (recombinant enzyme can catalyse ATP-independent acyl-CoA synthetic activity and CoA-dependent transacylation activity. Acyl-CoA synthetase is not involved in the process); acyl-CoA + 1-O-alkyl-sn-glycerol 3-phosphate -> CoA + ? (the activity is approximately half of that toward 1-acyl-sn-glycerol 3-phosphate); acyl-CoA + 1-palmitoyl-sn-glycerol 3-phosphate <=> CoA + 1-palmitoyl-2-acyl-sn-glycerol 3-phosphate; arachidonoyl-CoA + 1-acyl-sn-glycerol 3-phosphate -> CoA + 1-acyl-2-arachidonoyl-sn-glycerol 3-phosphate; linoleoyl-CoA + 1-acyl-sn-glycerol 3-phosphate -> CoA + 1-acyl-2-linoleoyl-sn-glycerol 3-phosphate; linoleoyl-CoA + 1-oleoyl-sn-glycerol 3-phosphate <=> CoA + 1-oleoyl-2-linoleoyl-sn-glycerol 3-phosphate; lysophospholipids such as 1-acyl-sn-glycero-3-phosphocholine, 1-acyl-sn-glycero-3-phosphoethanolamine, 1-acyl-sn-glycero-3-phosphoinositol and lysoplatelet-activating factor do not serve as acyl acceptor substrates. Free fatty acids do not serve as acyl donors. The enzyme shows a broad specificity for acyl-CoAs; reverse reaction of the enzyme: desulfo-CoA and dephospho-COA do not serve as substrates for acyl-CoA synthesis; myristoyl-CoA + 1-acyl-sn-glycerol 3-phosphate -> CoA + 1-acyl-2-myristoyl-sn-glycerol 3-phosphate; oleoyl-CoA + 1-acyl-sn-glycerol 3-phosphate -> CoA + 1-acyl-2-oleoyl-sn-glycerol 3-phosphate; palmitoyl-CoA + 1-acyl-sn-glycerol 3-phosphate -> CoA + 1-acyl-2-palmitoyl-sn-glycerol 3-phosphate; stearoyl-CoA + 1-acyl-sn-glycerol 3-phosphate -> CoA + 1-acyl-2-stearoyl-sn-glycerol 3-phosphate
Activators (+): isopropyl-beta-D-thiogalactopyranoside (induction of the enzyme gene)
Molecular weight: 32000 Da (Western blotting)
pH optimum: 7.4 (assay at)
Temperature optimum: 30 °C (assay at)
Cloning: expression in JC201 Escherichia coli cells

Jolly, C.A.; Kannan, L. Albumin stimulates lysophosphatidic acid acyltransferase activity in T-lymphocyte membranes (2002), Lipids, 37, 475-480.
Organisms: Rattus norvegicus
Substrates and products: oleoyl-CoA + 1-acyl-sn-glycerol 3-phosphate -> CoA + 1-acyl-2-oleoyl-sn-glycerol 3-phosphate; palmitoyl-CoA + 1-acyl-sn-glycerol 3-phosphate -> CoA + 1-acyl-2-palmitoyl-sn-glycerol 3-phosphate
Activators (+): bovine serum albumin (induces T-lymphocyte enzyme activity in the presence of palmitoyl-CoA but not oleoyl-CoA)
Localisation: membrane
Source tissue: liver; T-lymphocyte

Haque, W.; Garg, A.; Agarwal, A.K. Enzymatic activity of naturally occurring 1-acylglycerol-3-phosphate-O-acyltransferase 2 mutants associated with congenital generalized lipodystrophy (2005), Biochem. Biophys. Res. Commun., 327, 446-453.
Organisms: Homo sapiens
Natural substrates and products: acyl-CoA + 1-acyl-sn-glycerol 3-phosphate -> CoA + 1,2-diacyl-sn-glycerol 3-phosphate (reduction in AGPAT2 activity underlies the loss of adipose tissue in congenital generalized lipodystrophy)
Substrates and products: arachidonoyl-CoA + 1-oleoyl-glycerol-3-phosphate -> 1-oleoyl-2-arachidonoyl-glycerol-3-phosphate + CoA
Variants: 140delF (34.8% of wild-type activity); 221delGT (5% of wild-type activity); 252delMRT (3.2% of wild-type activity); A239V (90% of wild-type activity); D180fsX251 (7.7% of wild-type activity); G136R (40.3% of wild-type activity); L228P (23.7% of wild-type activity); R68X (14.2% of wild-type activity); V167fsX228 (14.9% of wild-type activity)
Cloning: expression in Chineses hamster ovary cells
Names used: 1-acylglycerol-3-phosphate-O-acyltransferase 2; AGPAT2

Lu, B.; Jiang, Y.J.; Zhou, Y.; Xu, F.Y.; Hatch, G.M.; Choy, P.C. Cloning and characterization of murine 1-acyl-sn-glycerol 3-phosphate acyltransferases and their regulation by PPARalpha in murine heart (2005), Biochem. J., 385, 469-477.
Organisms: Mus musculus
Source tissue: brain (mAGPAT1, mAGPAT2, mAGPAT3, mAGPAT2 is undetectable, mAGPAT4 is expressed at high levels, mAGPAT5 expressed at high levels); gut (mAGPAT1, mAGPAT2, mAGPAT3, mAGPAT4 is expressed at low levels, mAGPAT5 expressed at intermediate levels); heart (mAGPAT1, mAGPAT2, mAGPAT3, mAGPAT4 barely detectable, mAGPAT5 expressed at high levels, mRNA expression of cardiac mAGPAT3 is regulated by activation of peroxisome-proliferator-activated receptors); kidney (mAGPAT1, mAGPAT2, mAGPAT3, mAGPAT4 is expressed at low levels, mAGPAT5 expressed at intermediate levels); liver (mAGPAT1, mAGPAT2, mAGPAT3, mAGPAT4 barelry detectable, mAGPAT5 expressed at low levels); lung (mAGPAT1, mAGPAT3, mAGPAT2 is undetectable, mAGPAT4 expressed at low levels, mAGPAT5 expressed at low levels); skeletal muscle (mAGPAT1, mAGPAT2, mAGPAT, mAGPAT4 expressed at intermediate levels, mAGPAT5 expressed at high levels); spleen (mAGPAT1, mAGPAT3, mAGPAT2 is undetectable, mAGPAT4 is expressed at low levels, mAGPAT5 expressed at low levels)
Names used: 1-acyl-sn-glycerol 3-phosphate acyltransferase; mAGPAT1; mAGPAT2; mAGPAT3; mAGPAT4; mAGPAT5

Kim, H.U.; Huang, A.H.C. Plastid lysophosphatidyl acyltransferase is essential for embryo development in Arabidopsis (2004), Plant Physiol., 134, 1206-1216.
Organisms: Arabidopsis thaliana
Natural substrates and products: acyl-CoA + 1-acyl-sn-glycerol 3-phosphate -> CoA + 1,2-diacyl-sn-glycerol 3-phosphate (pivotal enzyme controlling the metabolic flow of lysophosphatidic acid into different phosphatidic acids in diverse tissues, enzyme is essential in embryo development)
Substrates and products: 1-oleoyl-sn-glycerol-3-phosphate + oleoyl-CoA -> CoA + 1,2-oleoyl-sn-glycerol-3-phosphate; 1-oleoyl-sn-glycerol-3-phosphate + palmitoyl-CoA -> CoA + 1-oleoyl-2-palmitoyl-sn-glycerol-3-phosphate
Localisation: cytoplasm (LPAAT2); plastid (LPAAT1)
Source tissue: flower; leaf; silique
Cloning: expression in Escherichia coli
Names used: LPAAT; lysophosphatidyl acyltransferase

Agarwal, A.K.; Barnes, R.I.; Garg, A. Functional characterization of human 1-acylglycerol-3-phosphate acyltransferase isoform 8: cloning, tissue distribution, gene structure, and enzymatic activity (2006), Arch. Biochem. Biophys., 449, 64-76.
Organisms: Homo sapiens, Mus musculus
Protein: gene AGPAT8 [Homo sapiens, Mus musculus]
Natural substrates and products: acyl-CoA + 1-acyl-sn-glycerol 3-phosphate -> CoA + 1,2-diacyl-sn-glycerol 3-phosphate [Mus musculus, Homo sapiens]; AGPAT8 shows moderate acyltransferase activity with oleoyl-CoA but lacks acyl-CoA:lysocardiolipin acyltransferase activity, human AGPAT2, acylation at the sn-2 position with wild-type AGPAT8 is similar for the LPA species containing oleoyl, linoleoyl, linolenoyl, and palmitoyl fatty acids at the sn-1 position, LPA species containing myristoyl, arachidoyl, arachidonoyl are not preferred, substrate specificity in vivo, overview [Homo sapiens]
Substrates and products: acyl-CoA + 1-acyl-sn-glycerol 3-phosphate -> CoA + 1,2-diacyl-sn-glycerol 3-phosphate (the enzyme catalyzes the transfer of the fatty acid from an acyl donor to the sn-2-position of lysophosphatidic acid) [Mus musculus, Homo sapiens]; sn-1-acyl-lysophosphatidic acid and acly-CoA specficity, AGPAT8 is unable to use arachidonoyl-CoA as the acyl donor, overview [Homo sapiens]; oleoyl-CoA + 1-oleoyl-sn-glycerol-3-phosphate -> CoA + 1,2-dioleoyl-sn-glycerol 3-phosphate [Homo sapiens]
Specific activity: AGPAT8 has moderate acyltransferase activity, only 18.4% when compared to the other isoform, AGPAT2, using oleoyl-CoA as the acyl donor and 1-oleoyl-3-phosphate-glycerol as the acceptor [Homo sapiens]
Source tissue: adipocyte [Homo sapiens]; brain [Homo sapiens]; colon [Homo sapiens]; heart [Homo sapiens]; kidney [Homo sapiens]; leukocyte [Homo sapiens]; liver [Mus musculus, Homo sapiens]; lung [Homo sapiens]; tissue-specific expression analysis of AGPAT8 [Mus musculus, Homo sapiens]; ovary [Homo sapiens]; pancreas [Homo sapiens]; placenta [Homo sapiens]; prostate [Homo sapiens]; skeletal muscle [Mus musculus, Homo sapiens]; small intestine [Homo sapiens]; spleen [Homo sapiens]; testis [Homo sapiens]; thymus [Homo sapiens]
Variants: D168R (site-directed mutagenesis, the mutant shows slightly increased activity compared to the wild-type AGPAT8) [Homo sapiens]
pH optimum: 9 (assay at) [Mus musculus]
Temperature optimum: 22 °C (assay at room temperature) [Mus musculus]
Cloning: gene AGPAT8, DNA and amino acid sequence determination and analysis, localization on chromosome 17, genetic structure, expression analysis [Mus musculus]; gene AGPAT8, DNA and amino acid sequence determination and analysis, localization on chromosome 2p23.1, genetic structure, expression analysis, stable expression of wild-type and mutant enzymes in CHO cells [Homo sapiens]
Names used: 1-acylglycerol-3-phosphate acyltransferase [Mus musculus, Homo sapiens]; AGPAT [Mus musculus, Homo sapiens]

Ye, G.M.; Chen, C.; Huang, S.; Han, D.D.; Guo, J.H.; Wan, B.; Yu, L. Cloning and characterization a novel human 1-acyl-sn-glycerol-3-phosphate acyltransferase gene AGPAT7 (2005), DNA Seq., 16, 386-390.
Organisms: Homo sapiens
Protein: LPCAT4 (Q643R3) (gene AGPAT7; gene AGPAT7)
Natural substrates and products: acyl-CoA + 1-acyl-sn-glycerol 3-phosphate -> CoA + 1,2-diacyl-sn-glycerol 3-phosphate
Substrates and products: acyl-CoA + 1-acyl-sn-glycerol 3-phosphate -> CoA + 1,2-diacyl-sn-glycerol 3-phosphate (the enzyme catalyzes the transfer of the fatty acid from an acyl donor to the sn-2-position of lysophosphatidic acid)
Localisation: endoplasmic reticulum (AGPAT7)
Source tissue: bladder (expression of AGPAT7); HeLa cell (expression of AGPAT7); lung (expression of AGPAT7); quantitative tissue-specific expression analysis of AGPAT7; pancreas (expression of AGPAT7); skeletal muscle (expression of AGPAT7); stomach (expression of AGPAT7); testis (expression of AGPAT7); thymus (expression of AGPAT7); uterus (expression of AGPAT7)
Cloning: gene AGPAT7, DNA and amino acid sequence determination and analysis, chromosomal mapping to 15q14, expression analysis
Names used: 1-acyl-sn-glycerol-3-phosphate acyltransferase; 1-acylglycerolphosphate acyltransferase; AGPAT; LPAAT; lysophosphatidic acid acyltransferase